Regulon: PhnF regulon
Organism: Pseudomonas aeruginosa PAO1
Source: RegPrecise 3
Regulator type: Transcription factor
Regulation mode: repressor
Size: 10 genes in 1 operons
Method: comparative genomics reconstruction; positions are relative to the first gene's start codon
Biological process: Phosphonate utilization
Regulator family: GntR/Others
Regulator locus tag: PA3381
Regulog: PhnF - Pseudomonadaceae

Regulated operons:
Operon phnF-phnG-phnH-phnI-phnJ-phnK-phnL-pnhM-phnN-phnP
  Site: TTGTCTAGACAA at 24 (score 5.2)
  phnF (PA3381): Transcriptional regulator for phosphonates utilization, GntR family
  phnG (PA3380): Methylphosphonate degradation complex, carbon-phosphorus lyase subunit PhnG
  phnH (PA3379): Methylphosphonate degradation complex, carbon-phosphorus lyase subunit PhnH
  phnI (PA3378): Methylphosphonate degradation complex, carbon-phosphorus lyase subunit PhnI
  phnJ (PA3377): Methylphosphonate degradation complex, carbon-phosphorus lyase subunit PhnJ
  phnK (PA3376): Methylphosphonate degradation complex, carbon-phosphorus lyase subunit PhnK
  phnL (PA3375): Methylphosphonate degradation complex, carbon-phosphorus lyase subunit PhnL
  pnhM (PA3374): Alpha-D-ribose-1-methylphosphonate-5-triphosphate hydrolase
  phnN (PA3373): Ribose 1,5-bisphosphokinase activity (phosphoribosyl diphosphate forming)
  phnP (PA3372): Phosphoribosyl 1,2-cyclic phosphodiesterase (EC 3.1.4.-)
